OR51E2 (olfactory receptor, family 51, subfamily E, member 2)
Signalling relations curated in SPIKE. Organism: Homo sapiens.

Member of: Olfactory receptors-F51 (family)